Reaction pathway for synthesis of 5-acetoxymethyl-2-furfural (AMF) from D-fructose via 1,6-diacetylfructose (DAF)
Conversion of D-fructose to 5-acetoxymethyl-2-furfural Using Immobilized Lipase and Cation Exchange Resin. Nhan Thanh Thien Huynh, et al. Molecules. 2019 Dec;24(24):4623. PMC6943744, S1

Automatic matches of the figure's words to Homo sapiens gene names (unchecked): CD55, GPI
